A compound

[Properties]
Formula: C5H8N2O4
Exact mass: 160.0484
Mol weight: 160.13

The compound described above: Tricholomic acid
KEGG compound C08298
Also called: alpha-Amino-3-oxo-5-isoxazolidineacetic acid

[Cross-references]
CAS: 2644-49-7
PubChem: 10496
KNApSAcK: C00001395
NIKKAJI: J413.224F
